1,3-propanediol biosynthesis (engineered)

Source: MetaCyc pathway diagram

Processes:
1. D-glucopyranose [outer membrane-bounded periplasmic space] + H+ [outer membrane-bounded periplasmic space] => H+ + D-glucopyranose
   catalysed by: GalP [plasma membrane]
2. D-glucopyranose + ATP => D-glucopyranose 6-phosphate + ADP + H+
   catalysed by: hK I [membrane]; hexokinase; Glk (needs or is activated by Co2+, Mn2+) (inhibited by ADP, β-D-glucose 6-phosphate); fructokinase / hexokinase; Glk (inhibited by D-glucosamine, phosphoenolpyruvate); glucokinase; GLK; Glk (needs or is activated by Mg2+, Co2+, Mn2+); hexokinase-3 [membrane]; hexokinase [chloroplast stroma]; glucokinase (inhibited by ADP, β-D-glucose 6-phosphate); hexokinase-2 [mitochondrial outer membrane]; GlcK
3. D-glucopyranose 6-phosphate <=> F6P
   catalysed by: PHI [amyloplast] (inhibited by Zn2+ [amyloplast], D-gluconate 6-phosphate [amyloplast], D-ribose 5-phosphate [amyloplast], Hg2+ [amyloplast], Cd2+ [amyloplast], Ni2+ [amyloplast], Sr2+ [amyloplast], D-ribulose 5-phosphate [amyloplast]); FruI; plastidic phosphoglucose isomerase [plastid]; Pgi; glucose-6-phosphate isomerase; Pgi (inhibited by D-gluconate 6-phosphate); PgiA (inhibited by β-D-fructofuranose 1-phosphate, α-D-mannopyranose 6-phosphate, β-D-fructose 1,6-bisphosphate); Pgi (inhibited by D-gluconate 6-phosphate, phosphoenolpyruvate); SA-36; cytosolic glucose-6-phosphate isomerase [cytoplasm]
4. ATP + F6P => ADP + H+ + β-D-fructose 1,6-bisphosphate
   catalysed by: PFK II (inhibited by 13-DPG, 2-phosphoglycolate, phosphoenolpyruvate, ADP); cytosolic 6-phosphofructokinase (inhibited by ATP); chloroplastic 6-phosphofructokinase [chloroplast] (inhibited by ATP [chloroplast], 2-phospho-D-glycerate [chloroplast], 2-phosphoglycolate [chloroplast], 3-phospho-D-glycerate [chloroplast], phosphoenolpyruvate [chloroplast]); PFK-B; PSK I [plastid] (needs or is activated by phosphate [plastid]) (inhibited by 13-DPG [plastid], phosphoenolpyruvate [plastid], 2-phospho-D-glycerate [plastid], 2-phosphoglycolate [plastid], ADP [plastid]); 6-phosphofructokinase (needs or is activated by F6P [leucoplast], citrate [leucoplast]) (inhibited by 3-phospho-D-glycerate [leucoplast], ADP [leucoplast], ATP [leucoplast], sodium sulfate [leucoplast], phosphoenolpyruvate [leucoplast], 2-phospho-D-glycerate [leucoplast]); PfkA (needs or is activated by ADP, Mg2+, GDP, F6P) (inhibited by phosphoenolpyruvate); PfkA; PFK-A; PFK-C; PfkB (needs or is activated by Mg2+) (inhibited by phosphate, K+, β-D-fructose 1,6-bisphosphate, ATP)
5. β-D-fructose 1,6-bisphosphate <=> D-glyceraldehyde 3-phosphate + DHAP
   catalysed by: cytosolic fructose-bisphosphate aldolase; chloroplastic fructose-bisphosphate aldolase [chloroplast]; fructose-bisphosphate aldolase B; FbaA; 6-deoxy-5-ketofructose 1-phosphate synthase; Fba; fructose-bisphosphate aldolase C; cytosolic fructose-1,6-bisphosphate aldolase (inhibited by ATP, D-ribose 5-phosphate, AMP, ADP); cytosolic fructose-1,6-biphosphate aldolase (needs or is activated by D-ribose 5-phosphate) (inhibited by phosphoenolpyruvate, D-gluconate 6-phosphate, L-dehydro-ascorbate); FbaA (needs or is activated by Zn2+, K+, ammonium) (inhibited by Ni2+, EDTA); fructose-bisphosphate aldolase A; Fba (needs or is activated by citrate); fructose-1,6-phosphate aldolase (inhibited by DHAP); Fba (inhibited by EDTA); fructose-bisphosphate aldolase; fructose-1,6-biphosphate aldolase; D-fructose 1,6-bisphosphate aldolase; FbaB (needs or is activated by citrate) (inhibited by borohydride); FbaB
6. NADH + DHAP + H+ <=> sn-glycerol 3-phosphate + NAD+
   catalysed by: glycerol-3-phosphate dehydrogenase (NAD-dependent); GPD-C; Gpd1p (inhibited by ATP, ADP, β-D-fructose 1,6-bisphosphate, NAD+)
7. sn-glycerol 3-phosphate + H2O => phosphate + glycerol
8. glycerol => 3-hydroxypropionaldehyde + H2O
   catalysed by: glycerol dehydratase (DhaE, DhaC, DhaB); glycerol dehydratase (PduD, PduC, PduE) (needs or is activated by adenosylcobalamin) (inhibited by p-chloromercuribenzoate, Hg2+, Ag+); glycerol dehydratase
9. NADPH + H+ + 3-hydroxypropionaldehyde => 1,3-propanediol + NADP+
   catalysed by: YqhD

Identifier: PWY-7385
